Reaction: 3 Hydroxy 4 acetylthiobutanoic acid + CoA = 3 Hydroxy 4 acetylthiobutanyl CoA + H2O
Not balanced or not checked.

The same reaction in each source database:
- BiGG: Coenzyme A + H+ + 3 Hydroxy 4 acetylthiobutanoic acid = H2O H2O + 3 Hydroxy 4 acetylthiobutanyl CoA

Names: 3 Hydroxy 4 Acetylthiobutanoyl CoA Hydrolase

Source identifiers: BiGG HATBH
MetaNetX MNXR158066
